FBXW11
Type: protein
Organism: Homo sapiens
Identifier: Q9UKB1
Protein name: F-box/WD repeat-containing protein 11

Targets:
- FBXW11 up-regulates the activity of Cullin 1-RBX1-Skp1 (complex) by binding. PMID 10321728
- FBXW11 up-regulates the activity of Cullin 7-RBX1-Skp1 (complex) by binding. PMID 31092637
- FBXW11 up-regulates SKP1 by binding. PMID 10023660
- FBXW11 up-regulates SUFU by binding. PMID 10564661
- FBXW11 destabilizes AICDA by binding. PMID 31092637
- FBXW11 destabilizes BTRC by binding. PMID 31406304
- FBXW11 destabilizes CHUK by binding. PMID 10321728
- FBXW11 down-regulates CTNNB1 by binding. PMID 10074433, PMID 9784611
- FBXW11 destabilizes IKBKB by binding. PMID 10321728
- FBXW11 up-regulates SMAD3 by ubiquitination. PMID 11359933
- FBXW11 up-regulates SMAD4 by ubiquitination. PMID 14988407
- FBXW11 down-regulates CLSPN by ubiquitination. PMID 16885021
- FBXW11 down-regulates EEF2K by ubiquitination; target modified by phosphorylation:Ser441;Ser445. PMID 22669845
- FBXW11 down-regulates NFKBIA by ubiquitination at Lys22, Lys21. PMID 7479976, PMID 9990853
- FBXW11 down-regulates PER1 by ubiquitination. PMID 15917223
- FBXW11 destabilizes ZNF281 by ubiquitination; target modified by phosphorylation:Ser638. PMID 29179460